SYH1 (SGD:S000006026)
Organism: Saccharomyces cerevisiae S288C
Type: Gene Ontology causal activity model

Annotated activities:
- SYH1 has no recorded molecular function [GO_REF:0000015]
- SYH1 acts in nuclear pore localization [PMID 18327588]
Other statements:
- SYH1 (located in cytoplasm) [PMID 18327588]
- SYH1 (located in mitochondrion) [PMID 16823961]